UNC45B: pathway-derived functional interactions
Reactome functional interaction network. Organism: Homo sapiens.

- UNC45B is acted on by [expression control] ELK4, FOXA1, GATA2, NANOG, RXRA, SIX5, TCF12.